Text mining of the figure suggests these Homo sapiens genes: ATF4, EIF2A, ATF6, XBP1
Text mining of the figure suggests these Mus musculus genes: Atf4, Eif2a, Atf6, Xbp1

Caption: Three major UPR pathways in metazoans. Misfolded proteins or homeostatic alterations in the ER activate three ER-resident sensors: IRE1α, PERK, and ATF6. Key players in each pathway are highlighted. Among the three branches, the IRE1α–XBP1 pathway, the focus of this review, is the most evolutionarily conserved. IRE1α mediates Xbp1u mRNA splicing to generate a potent transcription factor XBP1s (the spliced form of XBP1). XBP1s regulates a diverse array of genes involved in ER homeostasis, adipogenesis, lipogenesis, and cell survival. In addition, activation of IRE1α may lead to phosphorylation of JNK and hence influence the outcome of inflammatory response.
Paper: Emerging Roles for XBP1, a sUPeR Transcription Factor. Yin He, et al. Gene Expr. 2010;15(1):13-25. PMC3374844, F1
Pathway figure: Three major UPR pathways in metazoans
